Dieldrin
Labeo, Comparative Toxicogenomics Database, MeSH D004026

Dieldrin results in increased expression of protein:
- GPT (PMID 16334280)
